MNXR147707: 2-Deoxy-alpha-D-glucoside deoxyglucohydrolase

Reaction: 2-Deoxy-D-glucose + Alcohol = a 2-deoxy-alpha-D-glucoside + H2O
Not balanced or not checked.
Compounds:
- 2-Deoxy-D-glucose (MNXM1364319; sabiorkM:1609), C6H12O5, charge 0, SMILES OC[C@H]1O[C@@H](O)C[C@@H](O)[C@@H]1O
- Alcohol (MNXM730847; seedM:cpd00057), HO*, charge 0, SMILES [*]O[H]
- a 2-deoxy-alpha-D-glucoside (MNXM6699; chebi:37449), C6H11O5*, charge 0, SMILES [*]O[C@@H]1C[C@@H](O)[C@H](O)[C@@H](CO)O1
- H2O (WATER; mnx:WATER), H2O, charge 0, SMILES [H]O[H]
EC numbers: 3.2.1.112 (2-deoxyglucosidase)

The same reaction in each source database:
- ModelSEED rxn06184 (2-Deoxy-alpha-D-glucoside deoxyglucohydrolase; R02588): H2O + 2-Deoxy-alpha-D-glucoside = Alcohol + 2-Deoxy-D-glucose
